Candidate Homo sapiens genes, from OCR of the figure and alias matching: RTE1, EBF2, EBF1

Caption: Overview of Ethylene Biosynthesis and Signaling Pathways in Arabidopsis and Environmental Factors That Modulate Ethylene Signaling. Ethylene is synthesized from the amino acid methionine by a three-step pathway (). Synthesis of the intermediate product 1-aminocyclopropane-1-carboxylic acid (ACC) by ACS enzymes is rate-limiting and controlled by numerous environmental conditions including biotic, osmotic, and drought stress. Ethylene biosynthesis is also diurnally regulated by the red:far-red light ratio. Light-activated PHYB (PHYBFR) binds to and degrades PIF4/5, which can no longer induce ACS transcription. Shading by neighboring plants also influences the PHYB–PIF4/5 pathway. The direct ethylene precursor ACC can be transported through the xylem via the LHT1 transporter or can be conjugated into malonyl-ACC (Ma-ACC) or jasmonyl-ACC (JA-ACC), which are also transported through the xylem. In the destination organ, ethylene targets ethylene receptors, and thus relieves CTR1 inhibition of EIN2. EIN2 activation triggers the stabilization of EIN3 and EIL1, primary transcription factors that further control the expression of the downstream ERFs ().
Paper: The Pivotal Role of Ethylene in Plant Growth. Marieke Dubois, et al. Trends Plant Sci. 2018 Apr;23(4):311-323. PMC5890734, F1
Pathway figure: Overview of Ethylene Biosynthesis and Signaling Pathways in Arabidopsis and Environmental Factors That Modulate Ethylene Signaling
